FGFR1c and Klotho ligand binding and activation

Organism: Homo sapiens
Source: Reactome R-HSA-190374; GO: fibroblast growth factor receptor signaling pathway (GO:0008543)

Parent pathway: FGFR1 ligand binding and activation

FGF23 is a member of the endocrine subfamily of FGFs. It is produced in bone tissue and regulates kidney functions. Klotho is essential for endogenous FGF23 function as it converts FGFR1c into a specific FGF23 receptor.
References, PMID: 17086194, 16436388

Steps in order:

Step 1. FGFR1c binds to Klotho-bound FGF23
In this reaction, FGF receptor in the plasma membrane binds an associating extracellular ligand, a requisite step for subsequent activation. The resulting complex consists of dimerized receptor, two ligand molecules, and heparan sulfate. Also, TGFBR3 (beta-glycan) facilitates the binding of FGF2 with its receptor FGFR1 by binding with FGF2 itself and bringing more ligands into receptor proximity (Andres et al. 1992, Knelson et al. 2013).
Equation: 2 Klotho bound to FGF23 [plasma membrane] + HS [extracellular region] + 2 FGFR1-1 [plasma membrane] -> FGF23 bound to Klotho and FGFR1c [plasma membrane]
Activated by: HS [extracellular region]
Where:
  Klotho bound to FGF23 = complex of FGF23(25-251), Klotho homodimer
  Klotho homodimer = complex of 2 Klotho
  Klotho = any of Membrane-bound Klotho homodimer, Secreted Klotho homodimer
  Membrane-bound Klotho homodimer = complex of 2 KL-1
  Secreted Klotho homodimer = complex of 2 KL-2
  HS = heparan sulfate
  FGF23 bound to Klotho and FGFR1c = complex of 2 Klotho bound to FGF23, FGFR1c homodimer, HS
  FGFR1c homodimer = complex of 2 FGFR1-1
References, PMID: 17086194, 24216509, 16597617, 1556106
Followed by: step 2

Step 2. Autocatalytic phosphorylation of Klotho-bound FGFR1c
Studies have mapped 8 tyrosine residues in the cytoplasmic domain of FGFR1 that are important for signaling. Autophosphorylation of residues 653 and 654, located in the activation loop of the kinase, is necessary to maintain the receptor in the active state. Phosphorylation of other tyrosine residues by the intrinsic protein tyrosine kinase activity of the activated receptor creates binding sites on its cytoplasmic tail for membrane bound docking proteins to gather intracellular signaling mediators.
Equation: FGF23 bound to Klotho and FGFR1c [plasma membrane] + 16 ATP [cytosol] -> Activated FGFR1c bound to FGF23:Klotho [plasma membrane] + 16 ADP [cytosol]
Enzyme or catalyst: FGF23 bound to Klotho and FGFR1c [plasma membrane], protein tyrosine kinase activity (EC 2.7.10.2)
Where:
  Activated FGFR1c bound to FGF23:Klotho = complex of 2 Klotho bound to FGF23, HS, 2 p-8Y-FGFR1c
  p-8Y-FGFR1c: with O4'-phospho-L-tyrosine at 463, O4'-phospho-L-tyrosine at 583, O4'-phospho-L-tyrosine at 585, O4'-phospho-L-tyrosine at 653, O4'-phospho-L-tyrosine at 654, O4'-phospho-L-tyrosine at 730, O4'-phospho-L-tyrosine at 766, O4'-phospho-L-tyrosine at 776
References, PMID: 17086194, 8622701, 1379698, 11294897, 16507368
Leads on, in another pathway, to: Activated FGFR1 binds FRS3 (in FRS-mediated FGFR1 signaling); Activated FGFR1 binds FLRT1,2,3 (in Downstream signaling of activated FGFR1); Activated FGFR1 binds PLCG1 (in Phospholipase C-mediated cascade: FGFR1); Activated FGFR1 binds FRS2 (in FRS-mediated FGFR1 signaling); Activated FGFR1 binds SHC1 (in SHC-mediated cascade:FGFR1)

Genes (3): FGF23, FGFR1, KL